A KEGG ortholog group

## Functional classification
* KEGG Orthology (KO) > Not Included in Pathway or Brite > Unclassified: metabolism > Enzymes with EC numbers
* Enzymes > 4. Lyases > 4.1  Carbon-carbon lyases > 4.1.1  Carboxy-lyases > 4.1.1.87  malonyl-[malonate decarboxylase] decarboxylase

This ortholog is malonate decarboxylase gamma subunit.
KEGG ortholog K13933
Symbol: mdcE
EC: 4.1.1.87

## Genes in model organisms
* Pseudomonas aeruginosa PAO1: mdcE

## References
* Hoenke S et al. Sequence of a gene cluster from Klebsiella pneumoniae encoding malonate decarboxylase and expression of the enzyme in Escherichia coli. Eur J Biochem 246:530-8 (1997) PMID:9208947
